SBML model, repository COVID-19-Causal-Reasoning/CovidPathways: PAMP_signaling_qual


Species
- MYD88:IRAK:TRAF_complex: symbol csa56; levels 0-1; hgnc 7562; hgnc 6112
- MAVS:TRAF_complex: symbol csa32; levels 0-1
- MAVS:TRADD_complex: symbol csa86; levels 0-1
- TICAM1:TRAF3:TRAF6_complex: symbol csa9; levels 0-1
- IKK Complex_complex: symbol csa75; levels 0-1
- AP1_complex: symbol csa79; levels 0-1
- NFKB_complex: symbol csa81; levels 0-1
- TANK:TRAF3:IKBKE_complex_Cell: symbol csa82; levels 0-1
- TANK:TRAF3:IKBKE_complex_Cell: symbol csa83; levels 0-1
- RIPK1:FADD_complex: symbol csa84; levels 0-1
- JNK_complex: symbol csa77; levels 0-1
- ubiquitin-proteasome complex_complex: symbol csa87; levels 0-1; fixed
- TLR3: symbol sa5; levels 0-1; hgnc 11849
- dsRNA_rna_endosome: symbol sa6; levels 0-1; fixed
- ssRNA_rna: symbol sa14; levels 0-1; fixed
- DDX58: symbol sa23; levels 0-1; hgnc 19102
- IFIH1: symbol sa25; levels 0-1; hgnc 18873
- dsRNA_rna_Cell: symbol sa26; levels 0-1; fixed
- dsRNA_rna_Cell: symbol sa27; levels 0-1; fixed
- TICAM1: symbol sa91; levels 0-1; hgnc 18348
- TBK1_Cell: symbol sa117; levels 0-1; hgnc 11584
- IKBKE: symbol sa118; levels 0-1; hgnc 14552
- TRIM25: symbol sa122; levels 0-1; fixed; hgnc 12932
- RNF135: symbol sa123; levels 0-1; fixed; hgnc 21158
- DDX58_ubiquitinated: symbol sa124; levels 0-1; hgnc 19102
- MAVS: symbol sa128; levels 0-1; hgnc 29233
- TRAF6: symbol sa129; levels 0-1; fixed; hgnc 12036
- TRAF2: symbol sa130; levels 0-1; fixed; hgnc 12032
- TRAF5: symbol sa131; levels 0-1; fixed; hgnc 12035
- NFKBIA_phosphorylated: symbol sa145; levels 0-1; hgnc 7797
- NFKBIA: symbol sa148; levels 0-1; fixed; hgnc 7797
- TBK1_Cell: symbol sa154; levels 0-1; hgnc 11584
- IRF3_phosphorylated_nucleus: symbol sa157; levels 0-1; hgnc 6118
- IRF7_phosphorylated: symbol sa255; levels 0-1; hgnc 6122
- IRF3_phosphorylated_nucleus: symbol sa256; levels 0-1; hgnc 6118
- TLR7: symbol sa326; levels 0-1; hgnc 15631
- TLR8: symbol sa327; levels 0-1; hgnc 15632
- UBE2N: symbol sa331; levels 0-1; fixed; hgnc 12492
- IRAK4: symbol sa333; levels 0-1; fixed; hgnc 17967
- TRAF6_ubiquitinated: symbol sa337; levels 0-1; hgnc 12036
- IRF3: symbol sa348; levels 0-1; hgnc 6118
- Nsp3_Cell: symbol sa349; levels 0-1; fixed
- N_Cell: symbol sa352; levels 0-1; fixed
- M_Cell: symbol sa353; levels 0-1; fixed
- Nsp3_Cell: symbol sa354; levels 0-1; fixed
- Orf8: symbol sa355; levels 0-1; fixed
- Orf3b: symbol sa356; levels 0-1; fixed; UniProt P59633
- Nsp3_Cell: symbol sa357; levels 0-1; fixed
- M_Cell: symbol sa359; levels 0-1; fixed
- Nsp15_Cell: symbol sa360; levels 0-1; fixed
- Nsp3_Cell: symbol sa361; levels 0-1; fixed
- Orf9: symbol sa362; levels 0-1; fixed; UniProt P59636
- Nsp3_Cell: symbol sa363; levels 0-1; fixed
- MAP3K7: symbol sa367; levels 0-1; hgnc 6859
- MAPK14: symbol sa368; levels 0-1; hgnc 6876
- MAP2K3: symbol sa369; levels 0-1; hgnc 6843
- MAP2K6: symbol sa370; levels 0-1; hgnc 6846
- MAP2K4: symbol sa371; levels 0-1; hgnc 6844
- MAP2K7: symbol sa372; levels 0-1; hgnc 6847
- E: symbol sa380; levels 0-1; fixed
- N_Cell: symbol sa381; levels 0-1; fixed
- CASP10: symbol sa389; levels 0-1; hgnc 1500
- CASP8: symbol sa390; levels 0-1; hgnc 1509
- TRADD: symbol sa400; levels 0-1; fixed; hgnc 12030
- dsRNA_rna_Cell: symbol sa401; levels 0-1; fixed
- EIF2AK2: symbol sa402; levels 0-1; hgnc 9437
- M_Cell: symbol sa403; levels 0-1; fixed
- ITCH: symbol sa405; levels 0-1; hgnc 13890
- M_Cell: symbol sa408; levels 0-1; fixed
- Nsp15_Cell: symbol sa415; levels 0-1; fixed
- Nsp15_Cell: symbol sa416; levels 0-1; fixed

Logical rules
- MYD88:IRAK:TRAF_complex: level 1 if sa326 = 1 or sa327 = 1; otherwise 0
   inputs: TLR7 (activates), TLR8 (activates)
   PMID 15383579, PMID 19366914, PMID 19366914
- MAVS:TRAF_complex: level 1 if sa128 = 1 and sa130 = 1; otherwise 0
   inputs: MAVS (activates), TRAF2 (activates)
   PMID 25581309
- MAVS:TRADD_complex: level 1 if sa128 = 1 and sa400 = 1; otherwise 0
   inputs: MAVS (activates), TRADD (activates)
   PMID 19366914
- TICAM1:TRAF3:TRAF6_complex: level 1 if sa91 = 1; otherwise 0
   inputs: TICAM1 (activates)
   PMID 19366914
- IKK Complex_complex: level 1 if sa337 = 1 or sa359 = 1 or sa390 = 1 or sa389 = 1; otherwise 0
   inputs: TRAF6_ubiquitinated (activates), M_Cell (sa359) (activates), CASP8 (activates), CASP10 (activates)
   PMID 19366914, PMID 17705188, PMID 20303872, PMID 20303872
- AP1_complex: level 1 if sa368 = 1 or csa77 = 1; otherwise 0
   inputs: MAPK14 (activates), JNK_complex (activates)
   PMID 19366914, PMID 19366914
- NFKB_complex: level 1 if sa148 = 1 or sa381 = 1; otherwise 0
   inputs: NFKBIA (activates), N_Cell (sa381) (activates)
   PMID 19366914, PMID 16143815
   "Our results showed that the SARS-CoV N protein can significantly activate NF-kappaB only in Vero E6 cells, which are susceptible to SARS-CoV infection, but not in Vero or HeLa cells. This suggests that NF-kappaB activation is cell-specific."
- TANK:TRAF3:IKBKE_complex_Cell (csa82): level 1 if sa361 = 1 or csa86 = 1 or sa408 = 1; otherwise 0
   inputs: Nsp3_Cell (sa361) (activates), MAVS:TRADD_complex (activates), M_Cell (sa408) (activates)
   PMID 27164085, PMID 19366914, PMID 19380580
   SARS-CoV PLPro removed Lys63-linked ubiquitin chains of TRAF3 and TRAF6, but not Lys48-linked ubiquitin chains in un-treated and treated cells. the expression of M protein prevents the formation of TRAF3·TANK·TBK1/IKKϵ complex and thereby inhibits TBK1/IKKϵ-dependent activation of IRF3/IRF7 transcription factors. (HEK293/TLR3 stable cell line)
- TANK:TRAF3:IKBKE_complex_Cell (csa83): level 1 if csa9 = 1 or sa403 = 1; otherwise 0
   inputs: TICAM1:TRAF3:TRAF6_complex (activates), M_Cell (sa403) (activates)
   PMID 19366914, PMID 19380580
   the expression of M protein prevents the formation of TRAF3·TANK·TBK1/IKKϵ complex and thereby inhibits TBK1/IKKϵ-dependent activation of IRF3/IRF7 transcription factors. (HEK293/TLR3 stable cell line)
- RIPK1:FADD_complex: level 1 if csa86 = 1; otherwise 0
   inputs: MAVS:TRADD_complex (activates)
   PMID 19366914
- JNK_complex: level 1 if sa371 = 1 or sa372 = 1 or sa380 = 1; otherwise 0
   inputs: MAP2K4 (activates), MAP2K7 (activates), E (activates)
   PMID 19366914, PMID 19366914, PMID 19366914
- TLR3: level 1 if sa6 = 1; otherwise 0
   inputs: dsRNA_rna_endosome (activates)
   PMID 20303872
- DDX58: level 1 if sa26 = 1 and sa360 = 1 or sa354 = 1 or sa353 = 1; otherwise 0
   inputs: dsRNA_rna_Cell (sa26) (activates), Nsp15_Cell (sa360) (activates), Nsp3_Cell (sa354) (activates), M_Cell (sa353) (activates)
   PMID 20303872, PMID 31226023, PMID 19380580
   M protein potently antagonizes the activation of interferon-stimulated response element-dependent transcription by double-stranded RNA, RIG-I, MDA5, TBK1, IKKϵ, and virus-induced signaling adaptor (VISA)
- IFIH1: level 1 if sa27 = 1 or sa354 = 1 or sa353 = 1 or sa415 = 1; otherwise 0
   inputs: dsRNA_rna_Cell (sa27) (activates), Nsp3_Cell (sa354) (activates), M_Cell (sa353) (activates), Nsp15_Cell (sa415) (activates)
   PMID 28484023, PMID 31226023, PMID 19380580, PMID 28484023
   M protein potently antagonizes the activation of interferon-stimulated response element-dependent transcription by double-stranded RNA, RIG-I, MDA5, TBK1, IKKϵ, and virus-induced signaling adaptor (VISA) Infection of macrophages with N15m1, which expresses an unstable nsp15, or N15m3, which expresses a catalysis-deficient nsp15, activated MDA5, PKR, and the OAS/RNase L system, resulting in an early, robust induction of type I IFN, PKR-mediated apoptosis, and RNA degradation.
- TICAM1: level 1 if sa5 = 1; otherwise 0
   inputs: TLR3 (activates)
   PMID 20303872
- TBK1_Cell (sa117): level 1 if csa83 = 1; otherwise 0
   inputs: TANK:TRAF3:IKBKE_complex_Cell (csa83) (activates)
   PMID 20303872
- IKBKE: level 1 if csa83 = 1 or sa349 = 1; otherwise 0
   inputs: TANK:TRAF3:IKBKE_complex_Cell (csa83) (activates), Nsp3_Cell (sa349) (activates)
   PMID 20303872, PMID 31226023
- DDX58_ubiquitinated: level 1 if (sa123 = 1 or sa122 = 1) and sa23 = 1 and sa352 = 0; otherwise 0
   inputs: DDX58 (activates), RNF135 (activates), TRIM25 (activates), N_Cell (sa352) (inhibits)
   PMID 25581309, PMID 28148787
   the SARS-CoV N protein was found to bind to the SPRY domain of the tripartite motif protein 25 (TRIM25) E3 ubiquitin ligase, thereby interfering with the association between TRIM25 and retinoic acid-inducible gene I (RIG-I) and inhibiting TRIM25-mediated RIG-I ubiquitination and activation. (293T, HeLa, A549, Veros, and Calu-3 cell lines)
- MAVS: level 1 if sa124 = 1 or sa25 = 1; otherwise 0
   inputs: DDX58_ubiquitinated (activates), IFIH1 (activates)
   PMID 25581309
   CARD dependant self polymerization
- NFKBIA_phosphorylated: level 1 if sa148 = 1 and csa75 = 1; otherwise 0
   inputs: NFKBIA (activates), IKK Complex_complex (activates)
   PMID 19366914
- TBK1_Cell (sa154): level 1 if csa82 = 1; otherwise 0
   inputs: TANK:TRAF3:IKBKE_complex_Cell (csa82) (activates)
   PMID 19366914
- IRF3_phosphorylated_nucleus (sa157): level 1 if sa154 = 1; otherwise 0
   inputs: TBK1_Cell (sa154) (activates)
   PMID 25581309
- IRF7_phosphorylated: level 1 if sa118 = 1 or csa56 = 1; otherwise 0
   inputs: IKBKE (activates), MYD88:IRAK:TRAF_complex (activates)
   PMID 20303872
- IRF3_phosphorylated_nucleus (sa256): level 1 if sa348 = 1 and sa117 = 1 and sa357 = 0; otherwise 0
   inputs: IRF3 (activates), TBK1_Cell (sa117) (activates), Nsp3_Cell (sa357) (inhibits)
   PMID 17761676
   PLpro interacts with IRF-3 and inhibits the phosphorylation and nuclear translocation of IRF-3, thereby disrupting the activation of type I IFN responses through either Toll-like receptor 3 or retinoic acid-inducible gene I/melanoma differentiation-associated gene 5 pathways. (in human lung/bronchial epithelial cells)
- TLR7: level 1 if sa14 = 1; otherwise 0
   inputs: ssRNA_rna (activates)
   PMID 19366914
- TLR8: level 1 if sa14 = 1; otherwise 0
   inputs: ssRNA_rna (activates)
   PMID 19366914
- TRAF6_ubiquitinated: level 1 if sa331 = 1 and csa56 = 1 and csa32 = 1 or sa363 = 1; otherwise 0
   inputs: UBE2N (activates), MYD88:IRAK:TRAF_complex (activates), MAVS:TRAF_complex (activates), Nsp3_Cell (sa363) (activates)
   PMID 19366914, PMID 27164085
   SARS-CoV PLPro removed Lys63-linked ubiquitin chains of TRAF3 and TRAF6, but not Lys48-linked ubiquitin chains in un-treated and treated cells.
- IRF3: level 1 if sa355 = 1 or sa356 = 1; otherwise 0
   inputs: Orf8 (activates), Orf3b (activates)
   PMID 31226023, PMID 31226023
   3b has only 9.5 % similarity with SARS-CoV
- MAP3K7: level 1 if sa337 = 1 or csa9 = 1; otherwise 0
   inputs: TRAF6_ubiquitinated (activates), TICAM1:TRAF3:TRAF6_complex (activates)
   PMID 19366914, PMID 19366914
- MAPK14: level 1 if sa369 = 1 or sa370 = 1 or sa380 = 1; otherwise 0
   inputs: MAP2K3 (activates), MAP2K6 (activates), E (activates)
   PMID 19366914, PMID 19366914, PMID 19366914
- MAP2K3: level 1 if sa367 = 1; otherwise 0
   inputs: MAP3K7 (activates)
   PMID 19366914
- MAP2K6: level 1 if sa367 = 1 or sa402 = 1; otherwise 0
   inputs: MAP3K7 (activates), EIF2AK2 (activates)
   PMID 19366914, PMID 19366914
- MAP2K4: level 1 if sa367 = 1; otherwise 0
   inputs: MAP3K7 (activates)
   PMID 19366914
- MAP2K7: level 1 if sa367 = 1; otherwise 0
   inputs: MAP3K7 (activates)
   PMID 19366914
- CASP10: level 1 if csa84 = 1; otherwise 0
   inputs: RIPK1:FADD_complex (activates)
   PMID 20303872
- CASP8: level 1 if csa84 = 1; otherwise 0
   inputs: RIPK1:FADD_complex (activates)
   PMID 19366914
- EIF2AK2: level 1 if sa401 = 1 or sa416 = 1; otherwise 0
   inputs: dsRNA_rna_Cell (sa401) (activates), Nsp15_Cell (sa416) (activates)
   PMID 19366914, PMID 28484023
   Infection of macrophages with N15m1, which expresses an unstable nsp15, or N15m3, which expresses a catalysis-deficient nsp15, activated MDA5, PKR, and the OAS/RNase L system, resulting in an early, robust induction of type I IFN, PKR-mediated apoptosis, and RNA degradation.
- ITCH: level 1 if sa362 = 1; otherwise 0
   inputs: Orf9 (activates)
   PMID 25135833
   ORF-9b targets the mitochondrial-associated adaptor molecule MAVS signalosome by usurping PCBP2 and the HECT domain E3 ligase AIP4 to trigger the degradation of MAVS, TRAF3, and TRAF 6. (A549 and HEK 293 cells)